satavaptan
Type: synthetic organic

Targets:
V1A receptor [AVPR1A] (antagonist; pKi 6.5; human; PMID 9884074, 11429400)
V1B receptor [AVPR1B] (antagonist; pKi 4.3; human; PMID 11429400)
V2 receptor [AVPR2] (antagonist, selective; pKi 8.4-9.3; human; PMID 9884074, 10519430, 11012895, 9792651, 8981918)
V2 receptor [Avpr2] (antagonist; pKi 9.3; rat; PMID 9792651)